 L-rhamnose mutarotase (L-rhamnose mutarotase, rhaM, UniProt P32156)

Organism: Escherichia coli K-12
EC: 5.1.3.32
Copies in the complex: 2

Function
Involved in protein binding. Involved in the anomeric conversion of L-rhamnose.

Reactions catalysed
α-L-rhamnopyranose => β-L-rhamnopyranose